Pathway figure: The Molecular Evolutionary Patterns of the Insulin/FOXO Signaling Pathway
Paper: The Molecular Evolutionary Patterns of the Insulin/FOXO Signaling Pathway. Minghui Wang, et al. Evol Bioinform Online. 2013;9:1-16. PMC3547545, F9

Caption: Graphical representation of the path analysis used to analyze the relationships among pathway positions, non-synonymous substitution (dN), dN/dS ratio, codon bias (measured by ENC), protein length, analyzed codons and GC content.Notes: Pathway position, protein length and analyzed codons were treated as exogenous variables, while the rest were treated as endogenous variables. The numbers on the arrows represent the standardized path coefficients (β). Solid and dotted lines represent significant and non-significant relationships, respectively.
